Janus Kinase-3 Dependent Inflammatory Responses in Allergic Asthma
Janus Kinase-3 Dependent Inflammatory Responses in Allergic Asthma. Rama Malaviya, et al. Int Immunopharmacol. ;10(8):829-836. PMC4311760, F1

Upon binding ligand, receptor-associated JAKs become activated and mediate phosphorylation of specific receptor tyrosine residues. This leads to the recruitment of specific STATs, which are then tyrosine-phosphorylated. Activated STATs dimerize, translocate to the nucleus, and bind to members of the γ-activated site family of enhancers.

Possible Homo sapiens genes, matched automatically to the figure's text: TYK2, JAK1, STAT1, STAT2, JAK3, STAT6, STAT5B, STAT4, JAK2, STAT3, STAT5A
